NKX2-1: pathway-derived functional interactions
Reactome functional interaction network. Organism: Homo sapiens.

NKX2-1 is acted on by [expression control] CTBP2, CTCF, ELF1, GABPA, HOXB3, PAX8, POU2F1, RARA, RARB, RARG, SMAD4, SUZ12, TCF12.